# Familial hepatic adenomas
KEGG disease H02869
Category: Neoplasm

Hepatocellular adenoma (HCA) is a rare benign liver tumor characterized by the monoclonal proliferation of hepatocytes. The etiology of HCAs involves hormonal influences and genetic predispositions. The main complication of HCA is bleeding with intraperitoneal hemorrhage. Another potential complication is malignant transformation. Biallelic inactivation of HNF1A has been identified in familial HCA. HNF1A encodes a homeodomain containing transcription factor involved in the regulation of a large number of genes expressed in the liver involved in hepatocyte differentiation and liver development. Heterozygous germline mutations in HNF1A have been linked to the occurrence of MODY3.

[Genes]
* HNF1A (HNF1 homeobox A)

[Classification]
* Human diseases in ICD-11 classification > 02 Neoplasms > Benign neoplasms, except of lymphoid, haematopoietic, central nervous system or related tissues > Benign non-mesenchymal neoplasms > 2E92  Benign neoplasm of digestive organs

[Cross-references]
* ICD-11: 2E92.7
* MeSH: C564190
* OMIM: 142330

[References]
* Bluteau O et al. Bi-allelic inactivation of TCF1 in hepatic adenomas. Nat Genet 32:312-5 (2002) doi:10.1038/ng1001
* Moliya P et al. Hepatocellular Adenoma With Hepatocyte Nuclear Factor-1 Alpha (HNF-1alpha) Mutation: A Case Report. Cureus 16:e64017 (2024) doi:10.7759/cureus.64017
* Bacq Y et al. Familial liver adenomatosis associated with hepatocyte nuclear factor 1alpha inactivation. Gastroenterology 125:1470-5 (2003) doi:10.1016/j.gastro.2003.07.012
